HXK2 (SGD:S000003222)
GO-CAM causal activity model. Organism: Saccharomyces cerevisiae S288C.

Annotated activities:
- HXK2 has hexokinase activity [PMID 12611889, PMID 332086, PMID 6341351]
- HXK2 acts in regulation of cell size [PMID 12089449]
- HXK2 acts in fructose metabolic process [PMID 6300872]
- HXK2 acts in glucose metabolic process [PMID 6300872]
- HXK2 acts in fructose import across plasma membrane [PMID 6300872]
- HXK2 acts in protein homooligomerization [PMID 37196001]
- HXK2 acts in mannose metabolic process [PMID 332086]
- HXK2 acts in glycolytic process [PMID 332086, PMID 8917466]
- HXK2 acts in negative regulation of gene expression (happens during cellular response to glucose stimulus) [PMID 11311123]
- HXK2 acts in D-glucose import across plasma membrane [PMID 6300872]
- HXK2 acts in negative regulation of apoptotic signaling pathway [PMID 31862471]
Other statements:
- HXK2 (active in nucleus (existence overlaps cellular response to glucose starvation)) [PMID 37196001]
- HXK2 (located in cytosol) [PMID 11311123]
- HXK2 (located in cytosol) [PMID 9563516]
- HXK2 (located in mitochondrial membrane) [PMID 31862471]
- HXK2 (located in mitochondrion) [PMID 16962558]
- HXK2 (located in mitochondrion) [PMID 24769239]
- HXK2 (located in nucleus (existence overlaps cellular response to glucose starvation)) [PMID 11311123, PMID 9563516]